ZRANB1 (Homo sapiens): relations recorded in PhosphoSitePlus

ZRANB1 has its phosphorylation controlled by AKT1 [PMID 29748601]; CSNK1A1 [PMID 22617229, 30686098].